Type: synthetic organic

Targets:
GluN2A [GRIN2A] (antagonist, selective; human; GluN2A > GluN2B (human), but weakly selective for rat GluN2A versus GluN2B; PMID 11909726, 14718249, 16778008, 16452656)
GluN2B [GRIN2B] (antagonist, selective; human; GluN2A > GluN2B (human), but weakly selective for rat GluN2A versus GluN2B; PMID 11909726, 14718249, 16778008, 16452656)

Ligand: NVP-AAM077